One subsystem of Published model iCB925, a genome-scale metabolic model of an organism that the file does not name: 2 reactions and 2 genes.
The model file names no subsystems; reactions are grouped by the subsystem or pathway that their identifiers have in BiGG, VMH, KEGG or MetaCyc, so a group may be only a fragment of its pathway.

- glyc + nadp → glyald + h + nadph in the cytoplasm. Alcohol dehydrogenase  glycerol  NADP (EC 1.1.1.2, 1.1.1.21, 1.1.1.372), encoded by Cbei_0544.
- atp + dha → adp + dhap + h in the cytoplasm. Dihydroxyacetone kinase (EC 2.7.1.29), encoded by Cbei_2148.

Genes: Cbei_0544, Cbei_2148

Subsystem: Glycerolipid metabolism